colanic acid (Escherichia coli K12) biosynthesis (MetaCyc pathway; reactions matched in BKMS-react)

- undecaprenyl-phosphate glucose phosphotransferase (EC 2.7.8.31) [Escherichia coli K-12 wcaJ]: UDP-glucose + ditrans,octacis-undecaprenyl phosphate = UMP + alpha-D-glucopyranosyl-diphospho-ditrans,octacis-undecaprenol
   note: natural substrates
   ids: MetaCyc RXN-11791; BRENDA BR49259
-  (EC 2.5.1): phosphoenolpyruvate + alpha-D-Gal-(1rarr4)-beta-D-GlcA-(1rarr3)-2-O-Ac-alpha-D-Gal-(1rarr3)-alpha-L-Fuc-(1rarr4)-3-O-Ac-alpha-L-Fuc-(1rarr3)-alpha-D-Glc-PP-Und = 4,6-pyr-alpha-D-Gal-(1rarr4)-beta-D-GlcA-(1rarr3)-2-O-Ac-alpha-D-Gal-(1rarr3)-alpha-L-Fuc-(1rarr4)-3-O-Ac-alpha-L-Fuc-(1rarr3)-alpha-D-Glc-PP-Und + phosphate
   note: natural substrates
   ids: MetaCyc RXN-22214
-  (EC 2.4.1): UDP-alpha-D-galactose + beta-D-GlcA-(1rarr3)-2-O-Ac-alpha-D-Gal-(1rarr3)-alpha-L-Fuc-(1rarr4)-3-O-Ac-alpha-L-Fuc-(1rarr3)-alpha-D-Glc-PP-Und = alpha-D-Gal-(1rarr4)-beta-D-GlcA-(1rarr3)-2-O-Ac-alpha-D-Gal-(1rarr3)-alpha-L-Fuc-(1rarr4)-3-O-Ac-alpha-L-Fuc-(1rarr3)-alpha-D-Glc-PP-Und + UDP + H+
   note: natural substrates
   ids: MetaCyc RXN-22215
-  (EC 2.4.1): UDP-alpha-D-galactose + alpha-L-Fuc-(1rarr4)-2/3-O-Ac-alpha-L-Fuc-(1rarr3)-alpha-D-Glc-PP-Und = alpha-D-Gal-(1rarr3)-alpha-L-Fuc-(1rarr4)-2/3-O-Ac-alpha-L-Fuc-(1->3)-alpha-D-Glc-PP-Und + UDP + H+
   note: natural substrates
   ids: MetaCyc RXN0-7344
-  (EC 2.4.1): UDP-alpha-D-glucuronate + 2-O-Ac-alpha-D-Gal-(1rarr3)-alpha-L-Fuc-(1rarr4)-2/3-O-Ac-alpha-L-Fuc-(1rarr3)-alpha-D-Glc-PP-Und = beta-D-GlcA-(1rarr3)-2-O-Ac-alpha-D-Gal-(1rarr3)-alpha-L-Fuc-(1rarr4)-3-O-Ac-alpha-L-Fuc-(1rarr3)-alpha-D-Glc-PP-Und + UDP + H+
   note: natural substrates
   ids: MetaCyc RXN-22216
-  (EC 2.4.1): alpha-D-Glc-PP-Und + GDP-beta-L-fucose = alpha-L-Fuc-(1->3)-alpha-D-Glc-PP-Und + GDP + H+
   note: natural substrates
   ids: MetaCyc RXN0-7341
-  (EC 2.4.1): GDP-beta-L-fucose + 2/3-O-Ac-alpha-L-Fuc-(1rarr3)-alpha-D-Glc-PP-Und = alpha-L-Fuc-(1rarr4)-2/3-O-Ac-alpha-L-Fuc-(1rarr3)-alpha-D-Glc-PP-Und + GDP + H+
   note: natural substrates
   ids: MetaCyc RXN0-7343
-  (EC 2.3.1): acetyl-CoA + alpha-L-Fuc-(1->3)-alpha-D-Glc-PP-Und = 2/3-O-Ac-alpha-L-Fuc-(1rarr3)-alpha-D-Glc-PP-Und + coenzyme A
   note: natural substrates
   ids: MetaCyc RXN0-7342
-  (EC 2.3.1): acetyl-CoA + alpha-D-Gal-(1rarr3)-alpha-L-Fuc-(1rarr4)-2/3-O-Ac-alpha-L-Fuc-(1->3)-alpha-D-Glc-PP-Und = 2-O-Ac-alpha-D-Gal-(1rarr3)-alpha-L-Fuc-(1rarr4)-2/3-O-Ac-alpha-L-Fuc-(1rarr3)-alpha-D-Glc-PP-Und + coenzyme A
   note: natural substrates
   ids: MetaCyc RXN0-7345
-  (EC 2.4.99): 4,6-pyr-alpha-D-Gal-(1rarr4)-beta-D-GlcA-(1rarr3)-2-O-Ac-alpha-D-Gal-(1rarr3)-alpha-L-Fuc-(1rarr4)-3-O-Ac-alpha-L-Fuc-(1rarr3)-alpha-D-Glc-PP-Und = colanate (E. coli K-12) attached to lipid anchor + di-trans,octa-cis-undecaprenyl diphosphate + H+
   note: natural substrates
   ids: MetaCyc RXN-22213
- no enzyme assigned: 4,6-pyr-alpha-D-Gal-(1rarr4)-beta-D-GlcA-(1rarr3)-2-O-Ac-alpha-D-Gal-(1rarr3)-alpha-L-Fuc-(1rarr4)-3-O-Ac-alpha-L-Fuc-(1rarr3)-alpha-D-Glc-PP-Und + H+ = 4,6-pyr-alpha-D-Gal-(1rarr4)-beta-D-GlcA-(1rarr3)-2-O-Ac-alpha-D-Gal-(1rarr3)-alpha-L-Fuc-(1rarr4)-3-O-Ac-alpha-L-Fuc-(1rarr3)-alpha-D-Glc-PP-Und + H+
   note: natural substrates
   ids: MetaCyc RXN-22217
Gene names in square brackets are Swiss-Prot proteins with that EC number.